Reaction: R-2-METHYLACYL-COA = S-2-METHYLACYL-COA
Not balanced or not checked.
Compounds:
- R-2-METHYLACYL-COA (MNXM681040; seedM:cpd28021), C24H35N7O17P3S*, charge -4, SMILES [*][C@@H](C)C(=O)SCCNC(=O)CCNC(=O)[C@H](O)C(C)(C)COP(=O)([O-])OP(=O)([O-])OC[C@H]1O[C@@H](N2C=NC3=C(N)N=CN=C32)[C@H](O)[C@@H]1OP(=O)([O-])[O-]
- S-2-METHYLACYL-COA (MNXM681243; seedM:cpd28125), C24H35N7O17P3S*, charge -4, SMILES [*][C@H](C)C(=O)SCCNC(=O)CCNC(=O)[C@H](O)C(C)(C)COP(=O)([O-])OP(=O)([O-])OC[C@H]1O[C@@H](N2C=NC3=C(N)N=CN=C32)[C@H](O)[C@@H]1OP(=O)([O-])[O-]

The same reaction in each source database:
- ModelSEED: S-2-METHYLACYL-COA = R-2-METHYLACYL-COA

Names: 2-methylacyl-CoA 2-epimerase; 5.1.99.4-RXN.c; alpha-methylacyl-CoA racemase
EC numbers: 5.1.99.4 (alpha-methylacyl-CoA racemase)
Source identifiers: ModelSEED rxn18981
MetaNetX MNXR175230
